One subsystem of iECP_1309, a genome-scale metabolic model of Escherichia coli 536: 52 reactions and 92 genes.

reaction | equation | compartment | EC | gene rule | PMID
ATP synthase (four protons for one ATP) (periplasm) | ADP [cytosol] + 4 H+ [periplasm] + Phosphate [cytosol] <-> ATP [cytosol] + H2O [cytosol] + 3 H+ [cytosol] | several | 3.6.3.14 | ((ECP_3935 and ECP_3936 and ECP_3937) and (ECP_3930 and ECP_3931 and ECP_3932 and ECP_3933 and ECP_3934) and ECP_3938) or ((ECP_3935 and ECP_3936 and ECP_3937) and (ECP_3930 and ECP_3931 and ECP_3932 and ECP_3933 and ECP_3934)) | -
Gamma-butyrobetainyl-CoA: carnitine CoA transferase | Gamma-butyrobetainyl-CoA + L-Carnitine <-> L-Carnitinyl-CoA + Gamma-butyrobetaine | cytosol | 2.8.3.21 | ECP_0038 | -
Carnitine-CoA racemase | L-Carnitinyl-CoA <-> D-carnitinyl-CoA | cytosol | 5.1.1 | ECP_0036 | -
Crotonobetainyl-CoA: carnitine CoA transferase | L-Carnitine + Crotonobetainyl-CoA <-> L-Carnitinyl-CoA + Crotonobetaine | cytosol | 2.8.3.21 | ECP_0038 | -
Carnityl-CoA dehydratse | L-Carnitinyl-CoA <-> Crotonobetainyl-CoA + H2O | cytosol | 4.2.1.149 | ECP_0036 | -
Crotonobetaine-CoA Ligase | ATP + Coenzyme A + Crotonobetaine -> ADP + Crotonobetainyl-CoA + Phosphate | cytosol | - | ECP_0037 | -
Carnitine-CoA Ligase | ATP + Coenzyme A + L-Carnitine -> ADP + L-Carnitinyl-CoA + Phosphate | cytosol | - | ECP_0037 | -
D-Carnitine-CoA Ligase | ATP + Coenzyme A + D-Carnitine -> ADP + D-carnitinyl-CoA + Phosphate | cytosol | - | ECP_0037 | -
Cytochrome oxidase bd (ubiquinol-8: 2 protons) (periplasm) | 2 H+ [cytosol] + 0.5 O2 [cytosol] + Ubiquinol-8 [cytosol] -> H2O [cytosol] + 2 H+ [periplasm] + Ubiquinone-8 [cytosol] | several | - | (ECP_0983 and ECP_0984) or (ECP_0743 and ECP_0744) | -
Cytochrome oxidase bo3 (ubiquinol-8: 4 protons) (periplasm) | 4 H+ [cytosol] + 0.5 O2 [cytosol] + Ubiquinol-8 [cytosol] -> H2O [cytosol] + 4 H+ [periplasm] + Ubiquinone-8 [cytosol] | several | - | ECP_0489 and ECP_0490 and ECP_0491 and ECP_0492 | -
Glycerol-3-phosphate dehydrogenase (ubiquinone-8) | Glycerol 3-phosphate + Ubiquinone-8 -> Dihydroxyacetone phosphate + Ubiquinol-8 | cytosol | - | (ECP_2283 and ECP_2284 and ECP_2285) or ECP_3511 | -
Formate dehydrogenase (quinone-8) (periplasm) | Formate [periplasm] + 2 H+ [cytosol] + Ubiquinone-8 [cytosol] -> CO2 [periplasm] + H+ [periplasm] + Ubiquinol-8 [cytosol] | several | - | (ECP_4104 and ECP_4105 and ECP_1475) or (ECP_1475 and ECP_1476 and ECP_1477) | -
Glucose dehydrogenase (ubiquinone-8 as acceptor) (periplasm) | D-Glucose [periplasm] + H2O [periplasm] + Ubiquinone-8 [cytosol] -> D-Gluconate [periplasm] + H+ [periplasm] + Ubiquinol-8 [cytosol] | several | - | ECP_0132 or ECP_0851 | -
Hydrogenase (ubiquinone-8: 2 protons) (periplasm) | Hydrogen [cytosol] + 2 H+ [cytosol] + Ubiquinone-8 [cytosol] -> 2 H+ [periplasm] + Ubiquinol-8 [cytosol] | several | - | (ECP_0977 and ECP_0978 and ECP_0979) or (ECP_3080 and ECP_3081 and ECP_3082 and ECP_3083) or (ECP_2682 and ECP_2683 and ECP_2684 and ECP_2685 and ECP_2686 and ECP_2687) | -
L-Lactate dehydrogenase (ubiquinone) | L-Lactate + Ubiquinone-8 -> Pyruvate + Ubiquinol-8 | cytosol | 1.1.2.3 | ECP_3706 or (ECP_0374 and ECP_0375 and ECP_0376) | -
Pyruvate oxidase | H2O + Pyruvate + Ubiquinone-8 -> Acetate + CO2 + Ubiquinol-8 | cytosol | - | ECP_0886 | -
D-lactate dehydrogenase | D-Lactate + Ubiquinone-8 -> Pyruvate + Ubiquinol-8 | cytosol | - | ECP_2172 | -
NADH dehydrogenase (ubiquinone-8 & 3 protons) (periplasm) | 4 H+ [cytosol] + Nicotinamide adenine dinucleotide - reduced [cytosol] + Ubiquinone-8 [cytosol] -> 3 H+ [periplasm] + Nicotinamide adenine dinucleotide [cytosol] + Ubiquinol-8 [cytosol] | several | 1.6.5.3 | ECP_2315 and ECP_2316 and ECP_2317 and ECP_2318 and ECP_2319 and ECP_2320 and ECP_2321 and ECP_2322 and ECP_2323 and ECP_2324 and ECP_2325 and ECP_2326 and ECP_2327 | -
NADH dehydrogenase (ubiquinone-8 ) | H+ + Nicotinamide adenine dinucleotide - reduced + Ubiquinone-8 -> Nicotinamide adenine dinucleotide + Ubiquinol-8 | cytosol | - | ECP_1101 | -
NADPH Quinone Reductase (Ubiquinone-8) | H+ + Nicotinamide adenine dinucleotide phosphate - reduced + Ubiquinone-8 -> Nicotinamide adenine dinucleotide phosphate + Ubiquinol-8 | cytosol | - | ECP_3114 | -
NAD transhydrogenase | Nicotinamide adenine dinucleotide + Nicotinamide adenine dinucleotide phosphate - reduced -> Nicotinamide adenine dinucleotide - reduced + Nicotinamide adenine dinucleotide phosphate | cytosol | 1.6.1.3, 1.6.1.2, 1.6.1.1 | ECP_4177 or (ECP_1546 and ECP_1547) | -
Nitrate reductase (Ubiquinol-8) (periplasm) | 2 H+ [cytosol] + Nitrate [cytosol] + Ubiquinol-8 [cytosol] -> H2O [cytosol] + 2 H+ [periplasm] + Nitrite [cytosol] + Ubiquinone-8 [cytosol] | several | - | (ECP_1467 and ECP_1468 and ECP_1275 and ECP_1274) or (ECP_1274 and ECP_1275 and ECP_1276 and ECP_1277) | -
Nitrite Reductase (NADH) | 5 H+ + 3 Nicotinamide adenine dinucleotide - reduced + Nitrite -> 2 H2O + 3 Nicotinamide adenine dinucleotide + Ammonium | cytosol | 1.7.1.4, 1.7.1.15 | ECP_3456 and ECP_3457 | -
Quinol monooxygenase (Ubiquinol-8) | 2 O2 + Ubiquinol-8 -> 2 H+ + 2 Superoxide anion + Ubiquinone-8 | cytosol | - | ECP_3115 | -
Polyphosphate kinase | ATP + Diphosphate <-> ADP + Inorganic triphosphate | cytosol | - | ECP_2503 | -
Polyphosphate kinase | ATP + Phosphate <-> ADP + Diphosphate | cytosol | - | ECP_2503 | -
Succinate dehydrogenase (irreversible) | Ubiquinone-8 + Succinate -> Fumarate + Ubiquinol-8 | cytosol | - | ECP_0733 and ECP_0734 and ECP_0735 and ECP_0736 | -
NAD(P) transhydrogenase (periplasm) | 2 H+ [periplasm] + Nicotinamide adenine dinucleotide - reduced [cytosol] + Nicotinamide adenine dinucleotide phosphate [cytosol] -> 2 H+ [cytosol] + Nicotinamide adenine dinucleotide [cytosol] + Nicotinamide adenine dinucleotide phosphate - reduced [cytosol] | several | 1.6.1.1 | ECP_1546 and ECP_1547 | -
Thioredoxin reductase (NADPH) | H+ + Nicotinamide adenine dinucleotide phosphate - reduced + Oxidized thioredoxin -> Nicotinamide adenine dinucleotide phosphate + Reduced thioredoxin | cytosol | 1.8.1.9, 1.6.4.5 | (ECP_3973 and ECP_0902) or (ECP_0902 and ECP_2584) | -
Cytochrome oxidase bd (menaquinol-8: 2 protons) (periplasm) | 2 H+ [cytosol] + Menaquinol 8 [cytosol] + 0.5 O2 [cytosol] -> H2O [cytosol] + 2 H+ [periplasm] + Menaquinone 8 [cytosol] | several | - | ECP_0983 and ECP_0984 | -
Glycerol-3-phosphate dehydrogenase (menaquinone-8) | Glycerol 3-phosphate + Menaquinone 8 -> Dihydroxyacetone phosphate + Menaquinol 8 | cytosol | - | ECP_2283 and ECP_2284 and ECP_2285 | -
Dimethyl sulfoxide reductase (Menaquinol 8) | Dimethyl sulfoxide + Menaquinol 8 -> Dimethyl sulfide + H2O + Menaquinone 8 | cytosol | - | ECP_0908 and ECP_0909 and ECP_0910 | -
Formate Dehydrogenase (menaquinone-8) (periplasm) | Formate [periplasm] + 2 H+ [cytosol] + Menaquinone 8 [cytosol] -> CO2 [periplasm] + H+ [periplasm] + Menaquinol 8 [cytosol] | several | - | (ECP_1475 and ECP_1476 and ECP_1477) or (ECP_4104 and ECP_4105 and ECP_1475) | -
Dimethyl sulfoxide reductase (Menaquinol 8) (periplasm) | Dimethyl sulfoxide [periplasm] + Menaquinol 8 [cytosol] -> Dimethyl sulfide [periplasm] + H2O [periplasm] + Menaquinone 8 [cytosol] | several | - | torZ and ECP_1818 | -
Hydrogenase (menaquinone8: 2 protons) (periplasm) | Hydrogen [cytosol] + 2 H+ [cytosol] + Menaquinone 8 [cytosol] -> 2 H+ [periplasm] + Menaquinol 8 [cytosol] | several | - | (ECP_0977 and ECP_0978 and ECP_0979) or (ECP_3080 and ECP_3081 and ECP_3082 and ECP_3083) | -
Nitrate reductase (Menaquinol-8) (periplasm) | 2 H+ [cytosol] + Menaquinol 8 [cytosol] + Nitrate [cytosol] -> H2O [cytosol] + 2 H+ [periplasm] + Menaquinone 8 [cytosol] + Nitrite [cytosol] | several | - | (ECP_1467 and ECP_1468 and ECP_1275 and ECP_1274) or (ECP_1274 and ECP_1275 and ECP_1276 and ECP_1277) | -
L-Lactate dehydrogenase (menaquinone) | L-Lactate + Menaquinone 8 -> Menaquinol 8 + Pyruvate | cytosol | 1.1.2.3 | ECP_3706 or (ECP_0374 and ECP_0375 and ECP_0376) | -
Quinol monooxygenase (menaquinol 8) | Menaquinol 8 + 2 O2 -> 2 H+ + Menaquinone 8 + 2 Superoxide anion | cytosol | - | ECP_3115 | -
NADH dehydrogenase (menaquinone-8 & 0 protons) | H+ + Menaquinone 8 + Nicotinamide adenine dinucleotide - reduced -> Menaquinol 8 + Nicotinamide adenine dinucleotide | cytosol | - | ECP_1101 | -
Trimethylamine N-oxide reductase (menaquinol 8) | H+ + Menaquinol 8 + Trimethylamine N-oxide -> H2O + Menaquinone 8 + Trimethylamine | cytosol | - | ECP_0908 and ECP_0909 and ECP_0910 | -
NADH dehydrogenase (menaquinone-8 & 3 protons) (periplasm) | 4 H+ [cytosol] + Menaquinone 8 [cytosol] + Nicotinamide adenine dinucleotide - reduced [cytosol] -> 3 H+ [periplasm] + Menaquinol 8 [cytosol] + Nicotinamide adenine dinucleotide [cytosol] | several | 1.6.5.3 | ECP_2315 and ECP_2316 and ECP_2317 and ECP_2318 and ECP_2319 and ECP_2320 and ECP_2321 and ECP_2322 and ECP_2323 and ECP_2324 and ECP_2325 and ECP_2326 and ECP_2327 | -
Trimethylamine N-oxide reductase (menaquinol 8) (periplasm) | H+ [periplasm] + Menaquinol 8 [cytosol] + Trimethylamine N-oxide [periplasm] -> H2O [periplasm] + Menaquinone 8 [cytosol] + Trimethylamine [periplasm] | several | - | (ECP_0994 and ECP_0995) or (torZ and ECP_1818) | -
NADPH Quinone Reductase (Menaquinone-8) | H+ + Menaquinone 8 + Nicotinamide adenine dinucleotide phosphate - reduced -> Menaquinol 8 + Nicotinamide adenine dinucleotide phosphate | cytosol | - | ECP_3114 | -
Dimethyl sulfoxide reductase (Demethylmenaquinol 8) | 2-Demethylmenaquinol 8 + Dimethyl sulfoxide -> 2-Demethylmenaquinone 8 + Dimethyl sulfide + H2O | cytosol | - | ECP_0908 and ECP_0909 and ECP_0910 | -
Glycerol-3-phosphate dehydrogenase (demethylmenaquinone-8) | 2-Demethylmenaquinone 8 + Glycerol 3-phosphate -> 2-Demethylmenaquinol 8 + Dihydroxyacetone phosphate | cytosol | 1.1.99.5 | ECP_2283 and ECP_2284 and ECP_2285 | -
Dimethyl sulfoxide reductase (Demethylmenaquinol 8) (periplasm) | 2-Demethylmenaquinol 8 [cytosol] + Dimethyl sulfoxide [periplasm] -> 2-Demethylmenaquinone 8 [cytosol] + Dimethyl sulfide [periplasm] + H2O [periplasm] | several | - | torZ and ECP_1818 | -
Hydrogenase (Demethylmenaquinone-8: 2 protons) (periplasm) | 2-Demethylmenaquinone 8 [cytosol] + Hydrogen [cytosol] + 2 H+ [cytosol] -> 2-Demethylmenaquinol 8 [cytosol] + 2 H+ [periplasm] | several | 1.18.99.1 | (ECP_0977 and ECP_0978 and ECP_0979) or (ECP_3080 and ECP_3081 and ECP_3082 and ECP_3083) | -
Trimethylamine N-oxide reductase (demethylmenaquinol 8) | 2-Demethylmenaquinol 8 + H+ + Trimethylamine N-oxide -> 2-Demethylmenaquinone 8 + H2O + Trimethylamine | cytosol | - | ECP_0908 and ECP_0909 and ECP_0910 | -
NADH dehydrogenase (demethylmenaquinone-8 & 3 protons) (periplasm) | 2-Demethylmenaquinone 8 [cytosol] + 4 H+ [cytosol] + Nicotinamide adenine dinucleotide - reduced [cytosol] -> 2-Demethylmenaquinol 8 [cytosol] + 3 H+ [periplasm] + Nicotinamide adenine dinucleotide [cytosol] | several | 1.6.5.3 | ECP_2315 and ECP_2316 and ECP_2317 and ECP_2318 and ECP_2319 and ECP_2320 and ECP_2321 and ECP_2322 and ECP_2323 and ECP_2324 and ECP_2325 and ECP_2326 and ECP_2327 | -
Trimethylamine N-oxide reductase (demethylmenaquinol 8) (periplasm) | 2-Demethylmenaquinol 8 [cytosol] + H+ [periplasm] + Trimethylamine N-oxide [periplasm] -> 2-Demethylmenaquinone 8 [cytosol] + H2O [periplasm] + Trimethylamine [periplasm] | several | - | (ECP_0994 and ECP_0995) or (torZ and ECP_1818) | -
NADH dehydrogenase (demethylmenaquinone-8 & 0 protons) | 2-Demethylmenaquinone 8 + H+ + Nicotinamide adenine dinucleotide - reduced -> 2-Demethylmenaquinol 8 + Nicotinamide adenine dinucleotide | cytosol | - | ECP_1101 | -
NADPH Quinone Reductase (2-Demethylmenaquinone-8) | 2-Demethylmenaquinone 8 + H+ + Nicotinamide adenine dinucleotide phosphate - reduced -> 2-Demethylmenaquinol 8 + Nicotinamide adenine dinucleotide phosphate | cytosol | - | ECP_3114 | -

Subsystem: Oxidative Phosphorylation